Ceramide (d18:0)

SwissLipids class SLM:000000285.
Abbreviation: Cer(d18:0)
Synonyms: N-acylsphinganine
Parent class: Ceramide
Formula: C19H38NO3R
SMILES: CCCCCCCCCCCCCCC[C@@H](O)[C@H](CO)NC([*])=O
ChEBI: CHEBI:31488
Lipid structures in the class: 96
PMIDs: 11694577, 11937514, 12633877, 15063729, 20139604, 20207939, 20727985, 9368039, 9556590

octadecasphinganine + Fatty acyl-CoA => CoA + H+ + Ceramide (d18:0) (RHEA:34736), catalysed by LAG1 (Saccharomyces cerevisiae S288c), LAC1 (Saccharomyces cerevisiae S288c)
1 Ceramide (d18:0) + 2 H+ + 1 O2 + 2 [ferrocytochrome b5] => 2 [ferricytochrome b5] + 1 H2O + 1 Ceramide (t18:0) (RHEA:46365), catalysed by SUR2 (Saccharomyces cerevisiae S288c), DEGS2 (Homo sapiens), Degs2 (Mus musculus)
H2O + Ceramide (d18:0) => octadecasphinganine + Fatty acids (RHEA:33552), catalysed by ACER2 (Homo sapiens), ACER3 (Homo sapiens), ACER1 (Homo sapiens), Rv0669c (Mycobacterium tuberculosis H37Rv)
1 H2O + 1 Ceramide (d18:0) <= 1 sphinganine + 1 Fatty acids (RHEA:33553), catalysed by YDC1 (Saccharomyces cerevisiae S288c)
1 Ceramide (d18:0) + 2 [ferrocytochrome b5] + 2 H+ + 1 O2 => 2 [ferricytochrome b5] + 2 H2O + 1 Ceramide (d18:1(4E)) (RHEA:46545), catalysed by dsd1 (Schizosaccharomyces pombe 972h-), Degs2 (Mus musculus), ifc (Drosophila melanogaster), Degs1 (Mus musculus), DEGS1 (Homo sapiens)
Proteins acting on it or on its members in Saccharomyces cerevisiae (strain ATCC 204508 / S288c) (Baker's yeast): LAG1 (Ceramide synthase LAG1), LAC1 (Ceramide synthase LAC1), SUR2 (Sphingolipid C4-hydroxylase SUR2), YDC1 (Alkaline ceramidase YDC1)
Proteins acting on it or on its members in Homo sapiens (Human): ACER2 (Alkaline ceramidase 2), ACER3 (Alkaline ceramidase 3), DEGS2 (Sphingolipid delta(4)-desaturase/C4-monooxygenase DES2), ACER1 (Alkaline ceramidase 1), DEGS1 (Sphingolipid delta(4)-desaturase DES1)
Proteins acting on it or on its members in Mycobacterium tuberculosis (strain ATCC 25618 / H37Rv): Rv0669c (Neutral ceramidase)
Proteins acting on it or on its members in Schizosaccharomyces pombe (strain 972 / ATCC 24843) (Fission yeast): dsd1 (Sphingolipid delta(4)-desaturase)
Proteins acting on it or on its members in Mus musculus (Mouse): Degs2 (Sphingolipid delta(4)-desaturase/C4-monooxygenase DES2), Degs1 (Sphingolipid delta(4)-desaturase DES1)
Proteins acting on it or on its members in Drosophila melanogaster (Fruit fly): ifc (Sphingolipid delta(4)-desaturase DES1)